The reductive acetyl-CoA (Wood-Ljungdahl) pathway
Ecological Aspects of the Distribution of Different Autotrophic CO2 Fixation Pathways . Ivan A. Berg. Appl Environ Microbiol. 2011 Mar;77(6):1925-1936. PMC3067309, F4

The reductive acetyl-CoA (Wood-Ljungdahl) pathway. One CO2 molecule is reduced to carbon monoxide bound to a nickel atom in the active center of CO dehydrogenase, and another is reduced to a methyl group bound to the carrier tetrahydropterin; subsequent methyl transfer to nickel-bound CO leads to acetyl-CoA synthesis. The upper part (red) shows the variant of the pathway functioning in acetogens, and the lower part (blue) depicts the pathway in methanogens. Fd, ferredoxin; THF, tetrahydrofolate; H4TPT, tetrahydropterin (THF in acetogens and tetrahydromethanopterin or tetrahydrosarcinopterin in methanogens); MFR, methanofuran; F420, coenzyme F420. Enzymes: 1, formate dehydrogenase; 2; formyl-THF synthetase; 3, formyl-MFR dehydrogenase; 4, formyl-MFR:tetrahydromethanopterin formyltransferase; 5, methenyl-THF cyclohydrolase; 6, methenyl-tetrahydromethanopterin cyclohydrolase; 7, methylene-THF dehydrogenase; 8, methylene-tetrahydromethanopterin dehydrogenase; 9, methylene-THF reductase; 10, methylene-tetrahydromethanopterin reductase; 11, CO dehydrogenase/acetyl-CoA synthase.
